AGRN: innate immunity interactions
Curated in InnateDB. Organism: Homo sapiens.

ZFP41 interacts with AGRN (physical association). anti tag coimmunoprecipitation, epithelial cell, embryonic kidney cell line, PMID 26186194